OptFlux repository model iMF721: superpathway of histidine, purine, and pyrimidine biosynthesis
Organism: an organism that the file does not name
1 reaction and 1 gene.
The model file names no subsystems; reactions are grouped by the subsystem or pathway that their identifiers have in BiGG, VMH, KEGG or MetaCyc, so a group may be only a fragment of its pathway.

- S-Dihydroorotate + Ubiquinone-8 -> Orotate + Ubiquinol-8 in the cytosol. dihydoorotic acid dehydrogenase (quinone8) (EC 1.3.3.1, 1.3.5.2), encoded by PSHAa1669.